Enzyme class EC 4.1.2.-: Lyases > Carbon-carbon lyases > Aldehyde-lyases

Members:

- EC 4.1.2.1: Transferred entry: 4.1.3.16 (4-hydroxy-2-oxoglutarate aldolase)
- EC 4.1.2.2: ketotetrose-phosphate aldolase. L-erythrulose 1-phosphate = dihydroxyacetone phosphate + formaldehyde
- EC 4.1.2.3: Deleted entry
- EC 4.1.2.4: deoxyribose-phosphate aldolase. 2-deoxy-D-ribose 5-phosphate = D-glyceraldehyde 3-phosphate + acetaldehyde
- EC 4.1.2.5: L-threonine aldolase. L-threonine = acetaldehyde + glycine
- EC 4.1.2.6: Deleted entry
- EC 4.1.2.7: Transferred entry: 4.1.2.13 (fructose-bisphosphate aldolase)
- EC 4.1.2.8: indole-3-glycerol-phosphate lyase. (1S,2R)-1-C-(indol-3-yl)glycerol 3-phosphate = indole + D-glyceraldehyde 3-phosphate
- EC 4.1.2.9: phosphoketolase. D-xylulose 5-phosphate + phosphate = acetyl phosphate + D-glyceraldehyde 3-phosphate + H2O
- EC 4.1.2.10: (R)-mandelonitrile lyase. (R)-mandelonitrile = benzaldehyde + hydrogen cyanide
- EC 4.1.2.11: hydroxymandelonitrile lyase. (S)-4-hydroxymandelonitrile = 4-hydroxybenzaldehyde + hydrogen cyanide
- EC 4.1.2.12: 2-dehydropantoate aldolase. 2-dehydropantoate = 3-methyl-2-oxobutanoate + formaldehyde
- EC 4.1.2.13: fructose-bisphosphate aldolase. beta-D-fructose 1,6-bisphosphate = D-glyceraldehyde 3-phosphate + dihydroxyacetone phosphate
- EC 4.1.2.14: 2-dehydro-3-deoxy-phosphogluconate aldolase. 2-dehydro-3-deoxy-6-phospho-D-gluconate = D-glyceraldehyde 3-phosphate + pyruvate
- EC 4.1.2.15: Transferred entry: 2.5.1.54 (3-deoxy-7-phosphoheptulonate synthase)
- EC 4.1.2.16: Transferred entry: 2.5.1.55 (3-deoxy-8-phosphooctulonate synthase)
- EC 4.1.2.17: L-fuculose-phosphate aldolase. L-fuculose 1-phosphate = (S)-lactaldehyde + dihydroxyacetone phosphate
- EC 4.1.2.18: 2-dehydro-3-deoxy-L-pentonate aldolase. 2-dehydro-3-deoxy-L-arabinonate = glycolaldehyde + pyruvate
- EC 4.1.2.19: rhamnulose-1-phosphate aldolase. L-rhamnulose 1-phosphate = (S)-lactaldehyde + dihydroxyacetone phosphate
- EC 4.1.2.20: 2-dehydro-3-deoxyglucarate aldolase. 2-dehydro-3-deoxy-D-glucarate = 2-hydroxy-3-oxopropanoate + pyruvate
- EC 4.1.2.21: 2-dehydro-3-deoxy-6-phosphogalactonate aldolase. 2-dehydro-3-deoxy-6-phospho-D-galactonate = D-glyceraldehyde 3-phosphate + pyruvate
- EC 4.1.2.22: fructose-6-phosphate phosphoketolase. keto-D-fructose 6-phosphate + phosphate = acetyl phosphate + D-erythrose 4-phosphate + H2O
- EC 4.1.2.23: 3-deoxy-D-manno-octulosonate aldolase. 3-deoxy-alpha-D-manno-oct-2-ulosonate = D-arabinose + pyruvate
- EC 4.1.2.24: dimethylaniline-N-oxide aldolase. N,N-dimethylaniline N-oxide = N-methylaniline + formaldehyde
- EC 4.1.2.25: dihydroneopterin aldolase. 7,8-dihydroneopterin = 6-hydroxymethyl-7,8-dihydropterin + glycolaldehyde
- EC 4.1.2.26: phenylserine aldolase. L-threo-3-phenylserine = benzaldehyde + glycine
- EC 4.1.2.27: sphinganine-1-phosphate aldolase. sphinganine 1-phosphate = hexadecanal + phosphoethanolamine
- EC 4.1.2.28: 2-dehydro-3-deoxy-D-pentonate aldolase. 2-dehydro-3-deoxy-D-arabinonate = glycolaldehyde + pyruvate
- EC 4.1.2.29: 5-dehydro-2-deoxyphosphogluconate aldolase. 6-phospho-5-dehydro-2-deoxy-D-gluconate = 3-oxopropanoate + dihydroxyacetone phosphate
- EC 4.1.2.30: Transferred entry: 1.14.14.32 (17alpha-hydroxyprogesterone deacetylase)
- EC 4.1.2.31: Transferred entry: 4.1.3.16 (4-hydroxy-2-oxoglutarate aldolase)
- EC 4.1.2.32: trimethylamine-oxide aldolase. trimethylamine N-oxide + H(+) = dimethylamine + formaldehyde
- EC 4.1.2.33: fucosterol-epoxide lyase. (24R,24(1)R)-fucosterol epoxide = desmosterol + acetaldehyde
- EC 4.1.2.34: 4-(2-carboxyphenyl)-2-oxobut-3-enoate aldolase. (3Z)-4-(2-carboxyphenyl)-2-oxobut-3-enoate + H2O = 2-formylbenzoate + pyruvate
- EC 4.1.2.35: propioin synthase. 4-hydroxyhexan-3-one = 2 propanal
- EC 4.1.2.36: lactate aldolase. (S)-lactate = acetaldehyde + formate
- EC 4.1.2.37: Transferred entry: 4.1.2.46 (aliphatic (R)-hydroxynitrile lyase) and 4.1.2.47 ((S)-hydroxynitrile lyase)
- EC 4.1.2.38: benzoin aldolase. benzoin = 2 benzaldehyde
- EC 4.1.2.39: Transferred entry: 4.1.2.46 (aliphatic (R)-hydroxynitrile lyase) and 4.1.2.47 ((S)-hydroxynitrile lyase)
- EC 4.1.2.40: tagatose-bisphosphate aldolase. D-tagatofuranose 1,6-bisphosphate = D-glyceraldehyde 3-phosphate + dihydroxyacetone phosphate
- EC 4.1.2.41: Transferred entry: 4.1.2.61 (feruloyl-CoA hydratase/lyase)
- EC 4.1.2.42: D-threonine aldolase. (1) D-threonine = acetaldehyde + glycine. (2) D-allo-threonine = acetaldehyde + glycine
- EC 4.1.2.43: 3-hexulose-6-phosphate synthase. D-ribulose 5-phosphate + formaldehyde = D-arabino-hex-3-ulose 6-phosphate
- EC 4.1.2.44: 2,3-epoxybenzoyl-CoA dihydrolase. 2,3-epoxy-2,3-dihydrobenzoyl-CoA + 2 H2O = (3Z)-6-oxohex-3-enoyl-CoA + formate + H(+)
- EC 4.1.2.45: trans-o-hydroxybenzylidenepyruvate hydratase-aldolase. (3E)-4-(2-hydroxyphenyl)-2-oxobut-3-enoate + H2O = salicylaldehyde + pyruvate
- EC 4.1.2.46: aliphatic (R)-hydroxynitrile lyase. (2R)-2-hydroxy-2-methylbutanenitrile = butan-2-one + hydrogen cyanide
- EC 4.1.2.47: (S)-hydroxynitrile lyase. (1) a monosubstituted aliphatic (S)-hydroxynitrile = an aldehyde + hydrogen cyanide. (2) a disubstituted aliphatic (S)-hydroxynitrile = a ketone + hydrogen cyanide. (3) an aromatic (S)-hydroxynitrile = an aromatic aldehyde + hydrogen cyanide
- EC 4.1.2.48: low-specificity L-threonine aldolase. (1) L-threonine = acetaldehyde + glycine. (2) L-allo-threonine = acetaldehyde + glycine
- EC 4.1.2.49: L-allo-threonine aldolase. L-allo-threonine = acetaldehyde + glycine
- EC 4.1.2.50: 6-carboxytetrahydropterin synthase. 7,8-dihydroneopterin 3'-triphosphate + H2O = 6-carboxy-5,6,7,8-tetrahydropterin + triphosphate + acetaldehyde + 2 H(+)
- EC 4.1.2.51: 2-dehydro-3-deoxy-D-gluconate aldolase. 2-dehydro-3-deoxy-D-gluconate = D-glyceraldehyde + pyruvate
- EC 4.1.2.52: 4-hydroxy-2-oxoheptanedioate aldolase. 4-hydroxy-2-oxoheptanedioate = succinate semialdehyde + pyruvate
- EC 4.1.2.53: 2-keto-3-deoxy-L-rhamnonate aldolase. 2-dehydro-3-deoxy-L-rhamnonate = (S)-lactaldehyde + pyruvate
- EC 4.1.2.54: L-threo-3-deoxy-hexylosonate aldolase. 2-dehydro-3-deoxy-L-galactonate = L-glyceraldehyde + pyruvate
- EC 4.1.2.55: 2-dehydro-3-deoxy-phosphogluconate/2-dehydro-3-deoxy-6-phosphogalactonate aldolase. (1) 2-dehydro-3-deoxy-6-phospho-D-gluconate = D-glyceraldehyde 3-phosphate + pyruvate. (2) 2-dehydro-3-deoxy-6-phospho-D-galactonate = D-glyceraldehyde 3-phosphate + pyruvate
- EC 4.1.2.56: 2-amino-4,5-dihydroxy-6-oxo-7-(phosphonooxy)heptanoate synthase. 2-amino-4,5-dihydroxy-6-oxo-7-(phosphooxy)heptanoate = L-aspartate 4-semialdehyde + dihydroxyacetone phosphate
- EC 4.1.2.57: sulfofructosephosphate aldolase. 6-deoxy-6-sulfo-D-fructose 1-phosphate = (2S)-3-sulfolactaldehyde + dihydroxyacetone phosphate
- EC 4.1.2.58: 2-dehydro-3,6-dideoxy-6-sulfogluconate aldolase. 2-dehydro-3,6-dideoxy-6-sulfo-D-gluconate = (2S)-3-sulfolactaldehyde + pyruvate
- EC 4.1.2.59: dihydroneopterin phosphate aldolase. 7,8-dihydroneopterin 3'-phosphate = glycolaldehyde phosphate + 6-hydroxymethyl-7,8-dihydropterin
- EC 4.1.2.60: dihydroneopterin triphosphate aldolase. 7,8-dihydroneopterin 3'-triphosphate = glycolaldehyde triphosphate + 6-hydroxymethyl-7,8-dihydropterin
- EC 4.1.2.61: feruloyl-CoA hydratase/lyase. (E)-feruloyl-CoA + H2O = vanillin + acetyl-CoA
- EC 4.1.2.62: 5-deoxyribulose 1-phosphate aldolase. (1) 5-deoxy-D-ribulose 1-phosphate = dihydroxyacetone phosphate + acetaldehyde. (2) 5-(methylsulfanyl)-D-ribulose 1-phosphate = 2-(methylsulfanyl)acetaldehyde + dihydroxyacetone phosphate
- EC 4.1.2.63: 2-hydroxyacyl-CoA lyase. (1) a 2-hydroxy-3-methyl fatty acyl-CoA = a 2-methyl-branched fatty aldehyde + formyl-CoA. (2) an (R)-2-hydroxy-long-chain-fatty acyl-CoA = a long-chain fatty aldehyde + formyl-CoA
- EC 4.1.2.64: 2-dehydro-3-deoxy-L-fuconate aldolase. 2-dehydro-3-deoxy-L-fuconate = (S)-lactaldehyde + pyruvate
- EC 4.1.2.65: ferulate hydratase/lyase. (E)-ferulate + H2O = vanillin + acetate
- EC 4.1.2.66: 4-coumarate hydratase/lyase. (E)-4-coumarate + H2O = 4-hydroxybenzaldehyde + acetate
- EC 4.1.2.67: 2-dehydro-3,6-dideoxy-6-sulfo-D-galactonate aldolase. 2-dehydro-3,6-dideoxy-6-sulfo-D-galactonate = (2S)-3-sulfolactaldehyde + pyruvate
- EC 4.1.2.n1: Transferred entry: 4.1.2.44 (2,3-epoxybenzoyl-CoA dihydrolase)
- EC 4.1.2.n2: Transferred entry: 4.1.2.63 (2-hydroxyacyl-CoA lyase)
- EC 4.1.2.n3: Transferred entry: 4.1.2.53 (2-keto-3-deoxy-L-rhamnonate aldolase)
- EC 4.1.2.n4: Transferred entry: 4.1.2.52 (4-hydroxy-2-oxoheptanedioate aldolase)
- EC 4.1.2.n5: Transferred entry: 2.2.1.10 (2-amino-3,7-dideoxy-D-threo-hept-6-ulosonate synthase)
- EC 4.1.2.n6: Transferred entry: 4.1.2.56 (2-amino-4,5-dihydroxy-6-oxo-7-(phosphonooxy)heptanoate synthase)
